Curated chemical-gene interactions, Comparative Toxicogenomics Database
Organism: Rattus norvegicus

The compound results in increased expression of protein:
- Chrm3, Hibadh, P4hb, Vim (PMID 10903494)
- Cat (PMID 6845354)
- Gsta3 (PMID 8914623)
- Ppara (PMID 18079279)

The compound results in decreased expression of protein:
- Ech1, Erp29 (PMID 10903494)
- Gstm2 (PMID 8914623)

The compound affects the expression of protein:
- Atp5f1b (PMID 10903494)

The compound results in increased expression of mRNA:
- Cyp4a1 (PMID 18079279)

The compound results in decreased expression of mRNA:
- Ppara (PMID 18079279)

The compound results in decreased phosphorylation of protein:
- Ppara (PMID 18079279)

The compound results in increased activity of protein:
- Ppara (PMID 18079279)

The compound results in increased activity of protein mutant form:
- Ppara (PMID 18079279)

Interactions in context:
- [the compound results in increased activity of PPARA protein] which results in increased expression of ACAA1 mRNA (PMID 15071170)
- [the compound results in increased activity of PPARA protein] which results in increased expression of ACAA1 protein (PMID 15071170)
- [the compound results in increased activity of PPARA protein] which results in increased expression of ACOX1 mRNA (PMID 15071170)
- [the compound results in increased activity of PPARA protein] which results in increased expression of ACOX1 protein (PMID 15071170)
- [the compound results in increased activity of PPARA protein] which results in increased expression of CAT protein (PMID 15071170)
- Okadaic Acid inhibits the reaction [the compound results in increased expression of CYP4A1 mRNA] (PMID 18079279)
- tautomycin inhibits the reaction [the compound results in increased expression of CYP4A1 mRNA] (PMID 18079279)
- [EGF protein co-treated with the compound] results in increased expression of MYC mRNA (PMID 12632255)
- [the compound results in increased activity of PPARA protein] which results in increased expression of EHHADH mRNA (PMID 15071170)
- Okadaic Acid inhibits the reaction [the compound results in decreased phosphorylation of PPARA protein] (PMID 18079279)
- Okadaic Acid inhibits the reaction [the compound results in increased activity of PPARA protein] (PMID 18079279)
- Okadaic Acid inhibits the reaction [the compound results in increased activity of PPARA protein mutant form] (PMID 18079279)

Effects on cell and tissue processes:
- the compound results in increased apoptotic process, in Hepatocytes, Cell Line, Tumor (PMID 16465232)

Compound: Nafenopin (MeSH D009255)
